Level of organisation: Cellular
Cell type: hepatocyte
Component: process 3-hydroxyacyl-CoA dehydrogenase activity (GO:0003857), object 3-hydroxyacyl-CoA dehydrogenase type-2 (PR:000008774), action decreased
Upstream events: Glutathione synthesis
Downstream events: Perturbation of cholesterol

Name: Activation, 3-hydroxy-3-methylglutaryl-CoA reductase gene
Key event 1288, AOP-Wiki

Part of:
- Perturbation of cholesterol and glutathione homeostasis leading to hepatotoxicity: Integrated multi-OMICS approach for building AOP (AOP 209, as key event)
- Micro plastic effect on reproduction (AOP 594, as key event)